Relations of Homo sapiens SUFU in Comparative Toxicogenomics Database, through Pathway Commons
Pathway Commons computed the links between genes from records about chemicals. Many just mean that two genes share a chemical or a treatment in the cited papers.

SUFU has its expression controlled by MIR107 [PMID 28238728].
SUFU is affected by 17beta-estradiol [PMID 16202921]; 2-palmitoylglycerol [PMID 37199045]; 5-fluorouracil [PMID 18776995]; Arsenic [PMID 21291286]; Delta(9)-tetrahydrocannabinol [PMID 29691375]; Lactic Acid [PMID 30851411]; N(alpha)-methyl-L-tryptophan [PMID 31054353]; aristolochic acid A [PMID 33212167]; benzo[a]pyrene [PMID 27901495]; bisphenol A [PMID 28238728]; caffeine [PMID 35688186]; cinnamaldehyde [PMID 19524605]; copper(II) sulfate [PMID 19549813]; coumarin [PMID 35688186]; doxorubicin [PMID 29803840]; hydralazine [PMID 17183730]; iron dichloride [PMID 35984750]; quercetin [PMID 35688186]; trichostatin A [PMID 28542535]; urethane [PMID 28818685]; valproic acid [PMID 17183730].